Category: Angioedemas, Hereditary
Organism: Homo sapiens
Source: DisGeNet, disease

Members (3):
- F12, KNG1, SERPING1